One subsystem of ic_1306, a genome-scale metabolic model of Escherichia coli CFT073: 228 reactions and 180 genes (part 2 of 2).

- 2 S-Adenosyl-L-methionine + Coproporphyrinogen III => 2 CO2 + 2 5'-Deoxyadenosine + 2 L-Methionine + Protoporphyrinogen IX in the cytosol. Oxygen Independent coproporphyrinogen-III oxidase (EC 1.3.98.3, 1.3.99.22), encoded by C_RS22745.
- 2 S-Adenosyl-L-methionine + Uroporphyrinogen III => 2 S-Adenosyl-L-homocysteine + Dihydrosirohydrochlorin + H+ in the cytosol. Uroporphyrinogen methyltransferase (EC 2.1.1.107), encoded by C_RS22305 or C_RS19625.
- Dihydrosirohydrochlorin + NAD+ => H+ + NADH + Sirohydrochlorin in the cytosol. Sirohydrochlorin dehydrogenase (NAD) (EC 1.3.1.76), encoded by C_RS19625.
- Co2+ + Dihydrosirohydrochlorin => Cobalt-precorrin-2 + 2 H+ in the cytosol. Sirohydrochlorin cobaltochelatase (EC 4.99.1.3), encoded by C_RS19625.
- L-Glutamate + 2-Oxo-3-hydroxy-4-phosphobutanoate <=> 2-Oxoglutarate + O-Phospho-4-hydroxy-L-threonine in the cytosol. O-Phospho-4-hydroxy-L-threonine:2-oxoglutarate aminotransferase (EC 2.6.1.52), encoded by C_RS04930.
- 2-Oxoglutarate + H+ + Isochorismate => 2-succinyl-5-enolpyruvyl-6-hydroxy-3-cyclohexene-1-carboxylate + CO2 in the cytosol. 2-succinyl-5-enolpyruvyl-6-hydroxy-3-cyclohexene-1-carboxylate synthase (EC 2.2.1.9), encoded by C_RS13325.
- 2-succinyl-5-enolpyruvyl-6-hydroxy-3-cyclohexene-1-carboxylate => 2-Succinyl-6-hydroxy-2,4-cyclohexadiene-1-carboxylate + Pyruvate in the cytosol. 2-succinyl-6-hydroxy-2,4-cyclohexadiene 1-carboxylate synthase (EC 4.2.99.20), encoded by C_RS13320.
- 2-Succinyl-6-hydroxy-2,4-cyclohexadiene-1-carboxylate => H2O + O-Succinylbenzoate in the cytosol. O-succinylbenzoate-CoA synthase (EC 4.2.1.113), encoded by C_RS13310.
- ATP + CoA + O-Succinylbenzoate => AMP + Diphosphate + O-Succinylbenzoyl-CoA in the cytosol. O-succinylbenzoate-CoA ligase (EC 6.2.1.26), encoded by C_RS13305.
- H+ + O-Succinylbenzoyl-CoA => 1,4-dihydroxy-2-napthoyl-CoA + H2O in the cytosol. 1,4-dihydroxy-2-napthoyl-CoA synthase, encoded by C_RS13315.
- 1,4-dihydroxy-2-napthoyl-CoA + H2O => CoA + 1,4-Dihydroxy-2-naphthoate + H+ in the cytosol. 1,4-dihydroxy-2-napthoyl-CoA thioesterase, encoded by C_RS03835.
- O-Succinylbenzoyl-CoA => CoA + 1,4-Dihydroxy-2-naphthoate in the cytosol. Naphthoate synthase (EC 4.1.3.36), encoded by C_RS13315.
- H2O + O-Phospho-4-hydroxy-L-threonine => 4-Hydroxy-L-threonine + Phosphate in the cytosol. 4-Hydroxy-L-threonine synthase (EC 4.2.3.1), encoded by C_RS00025.
- 4-Hydroxy-L-threonine + ATP => ADP + H+ + O-Phospho-4-hydroxy-L-threonine in the cytosol. 4-Hydroxy-L-threonine kinase (EC 2.7.1), encoded by C_RS00020.
- 5-amino-1-(5-phospho-D-ribosyl)imidazole + H2O + NAD+ => 4-Amino-2-methyl-5-phosphomethylpyrimidine + 2 Formate + 3 H+ + NADH in the cytosol. 4-amino-2-methyl-5-phosphomethylpyrimidine synthetase, encoded by C_RS23440.
- 4-Amino-2-methyl-5-phosphomethylpyrimidine + ATP => 2-Methyl-4-amino-5-hydroxymethylpyrimidine diphosphate + ADP in the cytosol. Phosphomethylpyrimidine kinase (EC 2.7.4.7), encoded by C_RS12475.
- 2-Methyl-4-amino-5-hydroxymethylpyrimidine diphosphate + H2O => 4-Amino-2-methyl-5-phosphomethylpyrimidine + H+ + Phosphate in the cytosol. 2-Methyl-4-amino-5-hydroxymethylpyrimidine diphosphatase, encoded by C_RS02585 or C_RS07060.
- L-Aspartate + H+ => Beta-Alanine + CO2 in the cytosol. Aspartate 1-decarboxylase (EC 4.1.1.15, 4.1.1.11), encoded by C_RS00755.
- Beta-Alanine + ATP + (R)-Pantoate => AMP + H+ + (R)-Pantothenate + Diphosphate in the cytosol. Pantothenate synthase (EC 6.3.2.1), encoded by C_RS00770.
- ATP + (R)-Pantothenate => D-4'-Phosphopantothenate + ADP + H+ in the cytosol. Pantothenate kinase (EC 2.7.1.33), encoded by C_RS23340.
- D-4'-Phosphopantothenate + CTP + L-Cysteine => N-((R)-4-Phosphopantothenoyl)-L-cysteine + CMP + H+ + Diphosphate in the cytosol. Phosphopantothenate-cysteine ligase (EC 6.3.2.5), encoded by C_RS21065.
- N-((R)-4-Phosphopantothenoyl)-L-cysteine + H+ => CO2 + Pantetheine 4'-phosphate in the cytosol. Phosphopantothenoylcysteine decarboxylase (EC 4.1.1.36), encoded by C_RS21065.
- ATP + H+ + Pantetheine 4'-phosphate => Dephospho-CoA + Diphosphate in the cytosol. Pantetheine-phosphate adenylyltransferase (EC 2.7.7.3), encoded by C_RS21040.
- ATP + Dephospho-CoA => ADP + CoA + H+ in the cytosol. Dephospho-CoA kinase (EC 2.7.1.24), encoded by C_RS00575.
- ATP + Dephospho-CoA => 2'-(5''-triphosphoribosyl)-3'-dephospho-CoA + Adenine in the cytosol. Triphosphoribosyl-dephospho-CoA synthase (EC 2.4.2.52), encoded by citG [C_RS03265].
- L-Aspartate + Ubiquinone-8 => H+ + Iminoaspartate + Ubiquinol-8 in the cytosol. L-aspartate oxidase, encoded by C_RS14710.
- Dihydroxyacetone phosphate + Iminoaspartate => 2 H2O + Phosphate + Quinolinate in the cytosol. Quinolinate synthase (EC 2.5.1.72), encoded by C_RS03905.
- 2 H+ + 5-Phospho-alpha-D-ribose 1-diphosphate + Quinolinate => CO2 + Nicotinate D-ribonucleotide + Diphosphate in the cytosol. Nicotinate-nucleotide diphosphorylase (carboxylating) (EC 2.4.2.19), encoded by C_RS00605.
- 5,6-Dimethylbenzimidazole + Nicotinate D-ribonucleotide => N1-(5-Phospho-alpha-D-ribosyl)-5,6-dimethylbenzimidazole + H+ + Nicotinate in the cytosol. Nicotinate-nucleotide dimethylbenzimidazole phosphoribosyltransferase (EC 2.4.2.21), encoded by C_RS11740.
- N1-(5-Phospho-alpha-D-ribosyl)-5,6-dimethylbenzimidazole + H2O => Phosphate + N1-(alpha-D-ribosyl)-5,6-dimethylbenzimidazole in the cytosol. Alpha-ribazole 5-phosphate phosphatase (EC 3.1.3.73), encoded by C_RS03390.
- Adenosine-GDP-cobinamide + N1-(alpha-D-ribosyl)-5,6-dimethylbenzimidazole => Adenosylcobalamin + GMP + H+ in the cytosol. Adenosylcobalamin 5'-phosphate synthase (EC 2.7.8.26), encoded by cobS [C_RS11745].
- ATP + Cob(I)alamin + H+ <=> Adenosylcobalamin + Inorganic triphosphate in the cytosol. Cob(I)alamin adenosyltransferase (EC 2.5.1.17), encoded by C_RS08115.
- ATP + Cobinamide + H+ <=> Adenosyl cobinamide + Inorganic triphosphate in the cytosol. Cobinamide adenyltransferase (EC 2.5.1.17), encoded by C_RS08115.
- Adenosyl cobinamide + ATP => Adenosyl cobinamide phosphate + ADP + H+ in the cytosol. Adenosyl cobinamide kinase (EC 2.7.1.156), encoded by C_RS11750.
- Adenosyl cobinamide phosphate + GTP + H+ => Adenosine-GDP-cobinamide + Diphosphate in the cytosol. Adenosyl cobinamide phosphate guanyltransferase (EC 2.7.7.62), encoded by C_RS11750.
- N1-(5-Phospho-alpha-D-ribosyl)-5,6-dimethylbenzimidazole + Adenosine-GDP-cobinamide => Adenosylcobalamin-phosphate + GMP + H+ in the cytosol. Adenosylcobalamin phosphate synthase, encoded by cobS [C_RS11745].
- Adenosylcobalamin-phosphate [cytosol] + H2O [periplasm] => Adenosylcobalamin [cytosol] + Phosphate [periplasm]. Adenosylcobalamin phosphate phosphatase, encoded by C_RS03390.
- ATP + H2O + Nicotinate + 5-Phospho-alpha-D-ribose 1-diphosphate => ADP + Nicotinate D-ribonucleotide + Phosphate + Diphosphate in the cytosol. Nicotinic acid mononucleotide pyrophosphorylase (EC 6.3.4.21), encoded by C_RS05055.
- L-Aspartate + Menaquinone 8 => H+ + Iminoaspartate + Menaquinol 8 in the cytosol. L-aspartate oxidase, encoded by C_RS14710.
- L-Aspartate + Fumarate => H+ + Iminoaspartate + Succinate in the cytosol. L-aspartate oxidase (EC 1.5.99), encoded by C_RS14710.
- L-Aspartate + O2 => Hydrogen peroxide + H+ + Iminoaspartate in the cytosol. L-aspartate oxidase (EC 1.4.3.16), encoded by C_RS14710.
- 2,3-dihydroxybenzoylserine + H2O => 2,3-Dihydroxybenzoate + L-Serine in the cytosol. 2,3-dihydroxybenzoylserine hydrolase, no gene assigned.
- 2,3-Dihydro-2,3-dihydroxybenzoate + NAD+ <=> 2,3-Dihydroxybenzoate + H+ + NADH in the cytosol. 2,3-dihydro-2,3-dihydroxybenzoate dehydrogenase (EC 1.3.1.28), encoded by C_RS03185.
- 2,3-Dihydroxybenzoate + ATP + H+ => (2,3-Dihydroxybenzoyl)adenylate + Diphosphate in the cytosol. 2,3-dihydroxybenzoate adenylate synthase (EC 2.7.7.58), encoded by entE [C_RS03175].
- 3 (2,3-Dihydroxybenzoyl)adenylate + 3 L-seryl-AMP => 6 AMP + Enterochelin + 9 H+ in the cytosol. Enterochelin synthase, encoded by C_RS03110.
- ATP + H+ + L-Serine <=> Diphosphate + L-seryl-AMP in the cytosol. (L-seryl)adenylate synthase, encoded by entF [C_RS03135].
- D-Ribulose 5-phosphate => 3,4-dihydroxy-2-butanone 4-phosphate + Formate + H+ in the cytosol. 3,4-Dihydroxy-2-butanone-4-phosphate synthase (EC 4.1.99.12), encoded by C_RS18035.
- 4-(1-D-Ribitylamino)-5-aminouracil + 3,4-dihydroxy-2-butanone 4-phosphate => 6,7-Dimethyl-8-(1-D-ribityl)lumazine + 2 H2O + Phosphate in the cytosol. Riboflavin synthase (EC 2.5.1.9, 2.5.1.78), encoded by C_RS09715.
- 2 6,7-Dimethyl-8-(1-D-ribityl)lumazine => 4-(1-D-Ribitylamino)-5-aminouracil + Riboflavin in the cytosol. Riboflavin synthase (EC 2.5.1.9), encoded by C_RS02425.
- H+ + NADPH + Riboflavin => NADP+ + Reduced riboflavin in the cytosol. Flavin reductase (EC 1.5.1.41, 1.5.1.30), encoded by C_RS22630 or (C_RS15785 and C_RS15790).
- H+ + NADH + Riboflavin => NAD+ + Reduced riboflavin in the cytosol. Flavin reductase (NAD) (EC 1.5.1.41, 1.5.1.36), encoded by C_RS22630.
- ATP + Riboflavin => ADP + FMN + H+ in the cytosol. Riboflavin kinase (EC 2.7.1.26), encoded by C_RS00130.
- ATP + FMN + H+ => FAD + Diphosphate in the cytosol. FMN adenylyltransferase (EC 2.7.7.2), encoded by C_RS00130.
- FMN + H+ + NADH => Reduced FMN + NAD+ in the cytosol. FMN reductase (EC 1.5.1.41, 1.5.1.42, 1.5.1.36, 1.5.1.39, 1.5.1.-), encoded by C_RS05085 or C_RS22630.
- FMN + H+ + NADPH => Reduced FMN + NADP+ in the cytosol. FMN reductase (EC 1.5.1.38, 1.5.1.39, 1.5.1.-), encoded by C_RS22630 or C_RS05085 or (C_RS15785 and C_RS15790).
- ATP + 1-deoxy-D-xylulose => ADP + 1-deoxy-D-xylulose 5-phosphate + H+ in the cytosol. 1-Deoxy-D-xylulose kinase (EC 2.7.1), encoded by C_RS20715.
- D-Erythrose 4-phosphate + H2O + NAD+ <=> 4-Phospho-D-erythronate + 2 H+ + NADH in the cytosol. Erythrose 4-phosphate dehydrogenase (EC 1.2.1.72), encoded by C_RS16645 or C_RS10330.
- 4-Phospho-D-erythronate + NAD+ <=> H+ + NADH + 2-Oxo-3-hydroxy-4-phosphobutanoate in the cytosol. Erythronate 4-phosphate (4per) dehydrogenase (EC 1.1.1.290), encoded by C_RS13585.
- FAD + H+ + NADH => FADH2 + NAD+ in the cytosol. FAD reductase (EC 1.5.1.37, 1.5.1.36, 1.5.1.45), encoded by C_RS22630.
- FAD + H+ + NADPH => FADH2 + NADP+ in the cytosol. FAD reductase (EC 1.5.1.45, 1.5.1.30), encoded by C_RS15785 and C_RS15790.
- Chorismate => 4-Hydroxybenzoate + Pyruvate in the cytosol. Chorismate pyruvate lyase (EC 4.1.3.40), encoded by C_RS23725.
- GTP + H2O => Cyclic pyranopterin monophosphate + Diphosphate in the cytosol. Cyclic pyranopterin monophosphate synthase (EC 4.1.99.18), encoded by moaA [C_RS04080] and C_RS04090.
- ATP + GDP => AMP + H+ + Guanosine 3',5'-bis(diphosphate) in the cytosol. GDP diphosphokinase (EC 2.7.6.5), encoded by C_RS15895 or C_RS21120.
- H2O + Guanosine 3',5'-bis(diphosphate) => GDP + Diphosphate in the cytosol. Guanosine-3',5'-bis(diphosphate) 3'-diphosphatase (EC 3.1.7.2), encoded by C_RS21120.
- Reduced glutathione + H2O => Cys Gly + L-Glutamate in the periplasm. Glutathione hydralase (periplasmic) (EC 3.4.19.13), encoded by C_RS20045.
- GTP + H2O => 2-Amino-4-hydroxy-6-(erythro-1,2,3-trihydroxypropyl)dihydropteridine triphosphate + Formate + H+ in the cytosol. GTP cyclohydrolase I (EC 3.5.4.16), encoded by C_RS12740.
- 2-Amino-4-hydroxy-6-(erythro-1,2,3-trihydroxypropyl)dihydropteridine triphosphate <=> Dihydromonapterin-triphosphate in the cytosol. Dihydroneopterin triphosphate 2'-epimerase (EC 5.1.99.), encoded by folX [C_RS13505].
- 2-Amino-4-hydroxy-6-(erythro-1,2,3-trihydroxypropyl)dihydropteridine triphosphate + H2O => Dihydroneopterin monophosphate + H+ + Diphosphate in the cytosol. Dihydroneopterin triphosphate pyrophosphatase (EC 3.6.1.67), encoded by C_RS00545 or C_RS10795.
- Dihydroneopterin monophosphate + H2O => Dihydroneopterin + Phosphate in the cytosol. Dihydroneopterin monophosphate dephosphorylase (EC 3.6.1.-), no gene assigned.
- Dihydroneopterin <=> 6-hydroxymethyl dihydropterin + Glycolaldehyde in the cytosol. Dihydroneopterin aldolase reversible (EC 4.1.2.25), encoded by C_RS18110.
- 6-hydroxymethyl dihydropterin + ATP => 6-hydroxymethyl-dihydropterin pyrophosphate + AMP + H+ in the cytosol. 6-hydroxymethyl-dihydropterin pyrophosphokinase (EC 2.7.6.3), encoded by C_RS00815.
- Dihydroneopterin <=> Dihydromonapterin in the cytosol. Dihydroneopterin epimerase, encoded by C_RS18110.
- Dihydromonapterin + H+ + NADPH => NADP+ + Tetrahydromonapterin in the cytosol. Dihydromonapterin reductase, encoded by C_RS09420.
- 2-Amino-4-hydroxy-6-(erythro-1,2,3-trihydroxypropyl)dihydropteridine triphosphate + H2O => Acetaldehyde + 6-carboxy-5,6,7,8-tetrahydropterin + H+ + Inorganic triphosphate in the cytosol. 6-carboxy-5,6,7,8-tetrahydropterin synthase (EC 4.1.2.50), encoded by C_RS15795.
- 6-carboxy-5,6,7,8-tetrahydropterin + H+ => 7-deaza-7-carboxyguanine + Ammonium in the cytosol. 7-deaza-7-carboxyguanine synthase (EC 4.3.99.3), no gene assigned.
- ATP + 7-deaza-7-carboxyguanine + Ammonium => ADP + H2O + H+ + Phosphate + 7-cyano-7-carbaguanine in the cytosol. 7-cyano-7-carbaguanine synthase (EC 6.3.4.20), encoded by C_RS02575.
- 3 H+ + 2 NADPH + 7-cyano-7-carbaguanine => 2 NADP+ + 7-aminomethyl-7-deazaguanine in the cytosol. 7-cyano-7-deazaguanine reductase (EC 1.7.1.13), encoded by C_RS15950.
- GTP + 3 H2O => 2,5-Diamino-6-(ribosylamino)-4-(3H)-pyrimidinone 5'-phosphate + Formate + 2 H+ + Diphosphate in the cytosol. GTP cyclohydrolase II (25drapp) (EC 3.5.4.25), encoded by C_RS08180.
- 2,5-Diamino-6-(ribosylamino)-4-(3H)-pyrimidinone 5'-phosphate + H2O + H+ => 5-Amino-6-(5'-phosphoribosylamino)uracil + Ammonium in the cytosol. Diaminohydroxyphosphoribosylaminopryrimidine deaminase (25drapp) (EC 3.5.4.26), encoded by C_RS02420.
- 5-Amino-6-(5'-phosphoribosylamino)uracil + H+ + NADPH => 5-Amino-6-(5'-phosphoribitylamino)uracil + NADP+ in the cytosol. 5-amino-6-(5-phosphoribosylamino)uracil reductase (EC 1.1.1.193), encoded by C_RS02420.
- 5-Amino-6-(5'-phosphoribitylamino)uracil + H2O => 4-(1-D-Ribitylamino)-5-aminouracil + Phosphate in the cytosol. Pyrimidine phosphatase (EC 3.1.3.104, 3.1.3.-), no gene assigned.
- ATP + GTP => AMP + Guanosine 3'-diphosphate 5'-triphosphate + H+ in the cytosol. GTP diphosphokinase (EC 2.7.6.5), encoded by C_RS15895.
- Guanosine 3'-diphosphate 5'-triphosphate + H2O => GTP + Diphosphate in the cytosol. Guanosine 3'-diphosphate 5'-triphosphate 3'-diphosphatase (EC 3.1.7.2), encoded by C_RS21120.
- Guanosine 3'-diphosphate 5'-triphosphate + H2O => H+ + Phosphate + Guanosine 3',5'-bis(diphosphate) in the cytosol. Guanosine-5'-triphosphate,3'-diphosphate diphosphatase (EC 3.6.1.40, 3.6.1.11), encoded by C_RS22175.
- 4-Methyl-5-(2-hydroxyethyl)-thiazole + ATP => 4-Methyl-5-(2-phosphoethyl)-thiazole + ADP + H+ in the cytosol. Hydroxyethylthiazole kinase (EC 2.7.1.50), encoded by C_RS12480.
- 4-Amino-5-hydroxymethyl-2-methylpyrimidine + ATP => 4-Amino-2-methyl-5-phosphomethylpyrimidine + ADP + H+ in the cytosol. Hydroxymethylpyrimidine kinase (ATP) (EC 2.7.1.49), encoded by C_RS12475 or pdxK [C_RS14030].
- ATP + Lipoate => Lipoyl-AMP + Diphosphate in the cytosol. Lipoate-ATP adenylate transferase (EC 6.3.1.20, 2.7.7.63), encoded by lplA [C_RS25850].
- Lipoyl-AMP => AMP + Lipoate (protein bound) in the cytosol. Lipoyl-adenylate protein ligase, encoded by lplA [C_RS25850].
- H+ + Octanoyl-ACP (n-C8:0ACP) => Acyl carrier protein + Octanoate (protein bound) in the cytosol. Lipoyl(octanoyl) transferase, encoded by C_RS03350.
- S-Adenosyl-L-methionine + Malonyl CoA => S-Adenosyl-L-homocysteine + Malonyl-CoA methyl ester in the cytosol. Malonyl-CoA methyltransferase, encoded by C_RS04055.
- H+ + Malonyl-[acyl-carrier protein] + Malonyl-CoA methyl ester => CO2 + CoA + 3-Oxo-glutaryl-[acyl-carrier protein] methyl ester in the cytosol. 3-Oxo-glutaryl-[ACP] methyl ester synthase, encoded by C_RS06385.
- H+ + NADPH + 3-Oxo-glutaryl-[acyl-carrier protein] methyl ester => 3-Hydroxyglutaryl-[acyl-carrier protein] methyl ester + NADP+ in the cytosol. 3-Oxo-glutaryl-[ACP] methyl ester reductase, encoded by C_RS05570.
- 3-Hydroxyglutaryl-[acyl-carrier protein] methyl ester => Enoylglutaryl-[acyl-carrier protein] methyl ester + H2O in the cytosol. 3-Oxo-glutaryl-[ACP] methyl ester dehydratase (EC 4.2.1.59), encoded by C_RS01000.
- Enoylglutaryl-[acyl-carrier protein] methyl ester + H+ + NADPH => Glutaryl-[acyl-carrier protein] methyl ester + NADP+ in the cytosol. Enoylglutaryl-[ACP] methyl ester reductase (EC 1.3.1.10), encoded by C_RS08245.
- Glutaryl-[acyl-carrier protein] methyl ester + H+ + Malonyl-[acyl-carrier protein] => Acyl carrier protein + CO2 + 3-Oxo-pimeloyl-[acyl-carrier protein] methyl ester in the cytosol. 3-Oxo-pimeloyl-[ACP] methyl ester synthase, encoded by C_RS13600.
- H+ + NADPH + 3-Oxo-pimeloyl-[acyl-carrier protein] methyl ester => 3-Hydroxypimeloyl-[acyl-carrier protein] methyl ester + NADP+ in the cytosol. 3-Oxo-pimeloyl-[ACP] methyl ester reductase, encoded by C_RS05570.
- 3-Hydroxypimeloyl-[acyl-carrier protein] methyl ester => Enoylpimeloyl-[acyl-carrier protein] methyl ester + H2O in the cytosol. 3-Oxo-pimeloyl-[ACP] methyl ester dehydratase (EC 4.2.1.59), encoded by C_RS01000.
- Enoylpimeloyl-[acyl-carrier protein] methyl ester + H+ + NADPH => NADP+ + Pimeloyl-[acyl-carrier protein] methyl ester in the cytosol. Enoylpimeloyl-[ACP] methyl ester reductase (EC 1.3.1.10), encoded by C_RS08245.
- H2O + Pimeloyl-[acyl-carrier protein] methyl ester => Methanol + Pimeloyl-[acyl-carrier protein] in the cytosol. Pimeloyl-[ACP] methyl ester esterase (EC 3.1.1.85), encoded by C_RS19830.
- H2O + NAD+ => ADPribose + H+ + Nicotinamide in the cytosol. NAD nucleosidase (EC 3.5.1.-, 3.2.2.5, 3.2.2.6), no gene assigned.
- H2O + Nicotinamide => Nicotinate + Ammonium in the cytosol. Nicotinamidase (EC 3.5.1.19), encoded by C_RS10275.
- H2O + NADP+ => NAD+ + Phosphate in the cytosol. NADP phosphatase (EC 3.1.3.2, 3.1.3.-, 3.1.3.1), no gene assigned.
- 3-Methyl-2-oxobutanoate + H2O + 5,10-Methylenetetrahydrofolate => 2-Dehydropantoate + 5,6,7,8-Tetrahydrofolate in the cytosol. 3-methyl-2-oxobutanoate hydroxymethyltransferase (EC 2.1.2.11), encoded by C_RS00775.
- 2-Dehydropantoate + H+ + NADPH => NADP+ + (R)-Pantoate in the cytosol. 2-dehydropantoate 2-reductase (EC 1.1.1.169), encoded by C_RS02475 or ilvC.
- H2O + NAD+ => AMP + 2 H+ + NMN in the cytosol. NAD diphosphatase (EC 3.6.1.22, 3.6.1.9), encoded by nudC [C_RS23450] or ligA [C_RS13995].
- H2O + NMN => Ammonium + Nicotinate D-ribonucleotide in the cytosol. Nicotinamide-nucleotide amidase (EC 3.5.1.42), no gene assigned.
- H2O + NMN => H+ + Nicotinamide + Alpha-D-Ribose 5-phosphate in the cytosol. NMN nucleosidase (EC 3.2.2.14), no gene assigned.
- ATP + H+ + NMN => NAD+ + Diphosphate in the cytosol. Nicotinamide-nucleotide adenylyltransferase (EC 2.7.7.18, 2.7.7.1), encoded by C_RS25870 or C_RS03395.
- ATP + NAD+ => ADP + H+ + NADP+ in the cytosol. NAD kinase (EC 2.7.1.23), encoded by C_RS14910.
- ATP + Deamino-NAD+ + Ammonium => AMP + H+ + NAD+ + Diphosphate in the cytosol. NAD synthase (nh3) (EC 6.3.5.1, 6.3.1.5), encoded by C_RS10110.
- Chorismate <=> Isochorismate in the cytosol. Isochorismate synthase (EC 5.4.4.2), encoded by C_RS13330.
- H2O + Isochorismate => 2,3-Dihydro-2,3-dihydroxybenzoate + Pyruvate in the cytosol. Isochorismatase (EC 3.3.2.1), encoded by C_RS03180.
- Chorismate => Isochorismate in the cytosol. Isochorismate synthase (EC 5.4.4.2), encoded by C_RS03170.
- ATP + H+ + Octanoate (n-C8:0) => AMP + Octanoate (protein bound) + Diphosphate in the cytosol. Octanoate non-lipoylated apo domain ligase, encoded by lplA [C_RS25850].
- ATP + Thiamin => ADP + H+ + Thiamin monophosphate in the cytosol. Thiamine kinase (EC 2.7.1.89), encoded by C_RS06460.
- S-Adenosyl-L-methionine + NADPH + L-Tyrosine => P-Cresol + 5'-Deoxyadenosine + Dehydroglycine + H+ + L-Methionine + NADP+ in the cytosol. Tyrosine lyase (EC 4.1.99.19), encoded by C_RS23420.
- D-biotin d-sulfoxide + H+ + NADH => Biotin + H2O + NAD+ in the cytosol. Biotin sulfoxide reductase, encoded by C_RS20650.
- H2O + NMN => Phosphate + N Ribosylnicotinamide in the extracellular space. Nmn hydrolysis (EC 3.1.3.5, 3.1.3.-), encoded by C_RS15795.
- ATP + N Ribosylnicotinamide => ADP + H+ + NMN in the cytosol. Ribosylnicotinamide kinase (EC 2.7.1.22), encoded by C_RS25870.
- D-biotin d-sulfoxide + H+ + NADPH => Biotin + H2O + NADP+ in the cytosol. Biotin sulfoxide reductase (EC 1.-.-.-), encoded by C_RS20650.

Subsystem: Cofactor and Prosthetic Group Biosynthesis